HLA recognition
Organism: Homo sapiens
Source: ICELLNET, family

Members (36):
1. CD160, CD1D, CEACAM5, HCST, HLA-A, HLA-B, HLA-C, HLA-E, HLA-F, HLA-G, KIR2DL5A, KIR2DL5B, KIR2DS1, KIR2DS2, KIR2DS4, KIR3DL1, KIR3DL2, KIR3DS1, KLRC1, KLRC2, KLRD1, KLRK1, LAIR1, LILRB1, LILRB2, LILRB4, MICA, MICB, PVR, RAET1E, SEMA4A, TAFA2, ULBP1, ULBP2, ULBP3, VSIR